# hsa-miR-4753-3p

Organism: Mus musculus
Source: miRTarBase
Content: experimentally tested microRNA to target interactions; genes are those of the organism named

Weak evidence from HITS-CLIP聽, PMID 24038734 (1):
Thbs1
